Complex: Ragulator complex
Species: Homo sapiens
Database: CORUM
Description: Ragulator is a pentameric complex in which HBXIP (LAMTOR5) and C7orf59 (LAMTOR4) form a heterodimer that interacts, through p18 (LAMTOR1), with the MP1-p14 (LAMTOR3-LAMTOR2) heterodimer. HBXIP (LAMTOR5) and C7orf59 (LAMTOR4) are necessary for TORC1 activation by amino acids.
Synonyms: LAMTOR complex; LAMTOR1-LAMTOR2-LAMTOR3-LAMTOR4-LAMTOR5 complex
Functions: guanyl-nucleotide exchange factor activity; lysosomal membrane; protein targeting to lysosome; cellular response to amino acid stimulus; positive regulation of TORC1 signaling
Disease: Mutations in LAMTOR2 (p14) causes a pronounced growth defect in humans. (PMID:17195838)
Cell line: HEK-293T cells
Purification: anti tag coimmunoprecipitation; mass spectrometry studies of complexes
Reference: PMID 22980980

Subunits (5):
- LAMTOR1 (late endosomal/lysosomal adaptor, MAPK and MTOR activator 1): Ragulator complex protein LAMTOR1
- LAMTOR2 (late endosomal/lysosomal adaptor, MAPK and MTOR activator 2): Ragulator complex protein LAMTOR2
- LAMTOR3 (late endosomal/lysosomal adaptor, MAPK and MTOR activator 3): Ragulator complex protein LAMTOR3
- LAMTOR4 (late endosomal/lysosomal adaptor, MAPK and MTOR activator 4): Ragulator complex protein LAMTOR4
- LAMTOR5 (late endosomal/lysosomal adaptor, MAPK and MTOR activator 5): Ragulator complex protein LAMTOR5
